Pathway: 3-phenylpropanoate degradation
Organism: Pseudomonas sp

Class: Aromatic compound metabolism

Member: 2-hydroxy-6-oxononadienedioate/2-hydroxy-6-oxononatrienedioate hydrolase, gene mhpC, UniProt Q52532, EC 3.7.1.14
  (2Z,4E)-2-hydroxy-6-oxonona-2,4-dienedioate + H2O = (2Z)-2-hydroxypenta-2,4-dienoate + succinate + H(+) [RHEA:34187]
  (2Z,4E,7E)-2-hydroxy-6-oxonona-2,4,7-trienedioate + H2O = (2Z)-2-hydroxypenta-2,4-dienoate + fumarate + H(+) [RHEA:34191]
  Function: Catalyzes the cleavage of the C5-C6 bond of 2-hydroxy-6-oxononadienedioate and 2-hydroxy-6-oxononatrienedioate, a dienol ring fission product of the bacterial meta-cleavage pathway for degradation of phenylpropionic acid.
  Evidence for the pathway: by sequence model
